CMTM;Other
Organism: Homo sapiens
Source: Almen2009, classes

Members (8):
CKLF, CMTM2, CMTM3, CMTM4, CMTM5, CMTM6, CMTM7, CMTM8